Automatic matches of the figure's words to Homo sapiens gene names (unchecked): OSM, OSMR, GP2, GRB2, MMP3, MMP13, PLAU, MMP1, MT2A, CHI3L1, EPAS1, TIMP3

Caption: Canonical pathways generated in Ingenuity Pathway Analysis of Oncostatin M signaling pathway of DEGs in (A) T helper cells, (B) T cytotoxic cells, (C) monocytes, and (D) B lymphocytes of infected goats at 9 dpi. Genes that were upregulated are shown in red and downregulated in green. The intensity of red and green corresponds to an increase and decrease, respectively, in Log2 fold change. Genes in gray were not significantly differentially expressed and those in white are not present in the dataset but have been incorporated in the network through the relationship with other molecules by IPA. Symbol shape indicates gene function.
Paper: Contrasting Gene Expression Profiles of Monocytes and Lymphocytes From Peste-Des-Petits-Ruminants Virus Infected Goats. Sajad Ahmad Wani, et al. Front Immunol. 2019;10:1463. PMC6624447, F6
Pathway figure: Canonical pathways generated in Ingenuity Pathway Analysis of Oncostatin M signaling pathway of DEGs in (A) T helper cells, (B) T cytotoxic cells, (C) monocytes, and (D) B lymphocytes of infected goats at 9 dpi
